Pathway figure: Molecular Glues: Capable Protein-Binding Small Molecules That Can Change Protein–Protein Interactions and Interactomes for the Potential Treatment of Human Cancer and Neurodegenerative Diseases
Paper: Molecular Glues: Capable Protein-Binding Small Molecules That Can Change Protein–Protein Interactions and Interactomes for the Potential Treatment of Human Cancer and Neurodegenerative Diseases. Fengzhi Li, et al. Int J Mol Sci. 2022 Jun;23(11):6206. PMC9181451, F1
Candidate Homo sapiens genes, from OCR of the figure and alias matching: IKZF1, CRBN, DDB1
Candidate Mus musculus genes, from OCR of the figure and alias matching: Ikzf1, Crbn, Ddb1

Caption: (A) The IMiD-type MG compounds’ chemical structures; (B) the substrate receptor CRBN-involved E3 ligase protein complex model. Each compound in (A) was documented to engage the same E3 ligase protein complex (CRL4CRBN) to polyubiquitinate the compound’s neosubstrates shown in . Then, the polyubiquitinated neosubstrates/protein targets in would be degraded through the ubiquitination proteasome pathway; and (C) chemical structure of FPJFT-2216-derived three new small molecules (TMX-4100, TMX-4113, TMX-4116).
